Organism: Sphingobacteria
Source: RegPrecise 3
Regulator type: Transcription factor
Genomes: Pedobacter sp. BAL39 (1 genes); Dyadobacter fermentans DSM 18053 (1 genes); Chitinophaga pinensis DSM 2588 (1 genes)
Most common sites: AACCGGACCAT-(12)-AACTGGTATAC-(4)-GTGGTACGGCA, AACCGGACTAC-(12)-AACCGGAGCAT-(4)-ACGGTCCGGCA, AACCGGACTAT-(12)-AACTGGCACCT-(4)-ACCTACCGGCA

Regulated gene orthologs, most conserved first:
- omp (TonB-dependent receptor domain protein, putative outer membrane transporter): 2 of 3 genomes (PBAL39_24293, Dfer_3315)
- bioB (Biotin synthase (EC 2.8.1.6)): 1 of 3 genomes (Cpin_4622)

Regulog: Cpin_4623 - Sphingobacteria
Biological process: Metabolite transport
Regulator family: GntR/MocR
